Caption: Structural equation model representing the pathways involved in the association between social and lifestyle indicators and cognition. SI, social indicator; LI, lifestyle indicator; SVD, small vessel disease; AD, Alzheimer’s disease; CI, confidence interval. Each pathway was adjusted for age, sex, and APOE status, yet they were not represented here for clarity. Solid arrows represent associations. Dashed bidirectional arrows represent correlations. Bolded arrows represent significant associations. Estimates presented in the graph are standardized. P values: * < 0.05, ** < 0.01, *** < 0.001. Social and lifestyle latent indicators were obtained through a graded response model, and circles represent latent variables from SEM. Variables composition: early to midlife SI: education, occupational complexity, and salary; latelife LI: physical activity, leisure activities, and social network; SVD: white matter hyperintensity volume, paraventricular white matter lesions, and deep white matter lesions; AD pathology: CSF Aβ42/Aβ40 ratio, CSF phosphorylated Tau, and SUVr amyloid-PET; neurodegeneration: hippocampal volume, cortical thickness, SUVr FDG-PET, and brain parenchymal fraction; cognition: Verbal Fluency, Free and Cued Selective Reminding test, Trail making test B, and Rey figure test
Paper: Explaining the association between social and lifestyle factors and cognitive functions: a pathway analysis in the Memento cohort. Leslie Grasset, et al. Alzheimers Res Ther. 2022;14:68. PMC9115948, F1
Pathway figure: Explaining the association between social and lifestyle factors and cognitive functions: a pathway analysis in the Memento cohort
